One subsystem of iECIAI1_1343, a genome-scale metabolic model of Escherichia coli IAI1: 4 reactions and 6 genes.
The model file names no subsystems; reactions are grouped by the subsystem or pathway that their identifiers have in BiGG, VMH, KEGG or MetaCyc, so a group may be only a fragment of its pathway.

reaction | equation | compartment | EC | gene rule | PMID
D Galactosamine 6 phosphate isomerase | N Acetyl D galactosamine 6 phosphate C8H16NO9P + H2O -> D Galactosamine 6 phosphate C6H14NO8P + Ammonium | cytosol | - | agaI | -
N Acetyl D Galactosamine 6 phosphate isomerase | D Galactosamine 6 phosphate C6H14NO8P + H2O -> Ammonium + D-Tagatose 6-phosphate | cytosol | 5.3.1.- | agaI | -
D Galactosamine transport via PEPPyr  periplasm | D Galactosamine C6H13NO5 [periplasm] + Phosphoenolpyruvate [cytosol] -> D Galactosamine 6 phosphate C6H14NO8P [cytosol] + Pyruvate [cytosol] | several | - | ECIAI1_3284 and agaB and agaC and agaD | -
Raffinose hydrolase | H2O + Raffinose C18H32O16 -> D-Fructose + Melibiose C12H22O11 | periplasm | 3.2.1.26 | cscA | -

Genes: agaI, ECIAI1_3284, agaB, agaC, agaD, cscA

Subsystem: Alternate Carbon source